elavl3 (ZFIN:ZDB-GENE-980526-76)
GO-CAM causal activity model. Organism: Danio rerio.

Annotated activities:
- elavl3 acts causally upstream of or within regulation of neurogenesis [PMID 22595676]